One subsystem of OptFlux repository model iBT721, a genome-scale metabolic model of Lactiplantibacillus plantarum WCFS1: 2 reactions and 6 genes.

reaction | equation | compartment | EC | gene rule | PMID
3 dehydroquinate dehydratase | 3 Dehydroquinate <-> 3 Dehydroshikimate + H2O | cytosol | 4.2.1.10 | lp_2798 or lp_3493 | -
shikimate dehdrogenase | 3 Dehydroshikimate + H + Nicotinamide adenine dinucleotide phosphate reduced <-> NADP+ + Shikimate | cytosol | 1.1.1.25 | lp_1084 or lp_3498 or lp_3499 or lp_3494 | -

Subsystem: Tyrosine  Tryptophan  and Phenylalanine Metabolism